Curated chemical-gene interactions, Comparative Toxicogenomics Database
Organism: Rattus norvegicus

The compound results in increased expression of mRNA:
- Acod1, Acot1, Adam19, Adora3, Angptl4, Ankk1, Aoc1, Apoc1, Aqp3, Asf1b, Aspm, Atp6v0d2, Atp8a1, B3gnt7, Baalc, Bard1, Batf, Bcat1, Bhlha15, Bhlhe41, BICDL3P, Birc3, Birc5, Bpifa1, Bpifa5, Bpifb1, Bri3bp, Brms1l, Bub1, Bub1b, C2cd4a, C3, C4bpa, C4bpb, C9, Cabyr, Calcb, Ca5a, Ca8, Ccl1, Ccl17, Ccl20, Ccl22, Ccl7, Ccl9, Ccna2, Ccnb1, Ccnb2, Ccne1, Cd14, Cd177, Cd79b, Cdca3, Cdk1, Cdkn2a, Ceacam4, Cenph, Cenpt, Cenpw, Cep55, Cep72, Cfi, Cftr, Ch25h, Chaf1b, Chi3l1, Chia, Chial1, Chst1, Ckap2, Cks2, Clca1, Cldn10, Cma1, Col9a2, Crtac1, Cthrc1, Ctsk, Cx3cl1, Cxadrl1, Cxcl10, Cxcl11, Cxcl6, Cyfip2, Defb3, Defb4, Defb5, Defb52, Degs2, Dennd2d, Depdc1, Diaph3, Dio3, Dnah14, Doc2a, Dscc1, Duox1, Duoxa1, Dusp2, Dusp9, Ect2, Elf3, Enpp2, Enpp3, Entpd3, Espl1, F2, Fabp5, Fam111a, Fam3b, Fcgr2b, Fcnb, Fcrl2, Fdps, Fdpsl1, Fetub, Fgg, Foxn4, Fstl4, Gadd45g, Gas2l3, Gata3, Gch1, Gins1, Gja1, Gk, Gp2, Gpr183, Gpr34, Gpr37l1, Gpr68, Gpr84, Grhpr, Grin2c, Gsg1, H1f1, H1f5, H3c10, Hgd, Hk3, Hmgcs1, Hp, Hpx, Iapp, Idi1, Ifi27l2a, Igh-6, Igkv2-112l2, Il1r2, Il24 (PMID 30012374)
- Itgam, Itgb8, Itih1, Itih3, Itprid1, Jchain, Kcnj13, Kif11, Kif15, Kif18b, Kif20a, Kif20b, Kif22, Kifc1, Klk13, Kng1, Knl1, Knstrn, Kntc1, Lcn2, Lilrb4, Lmntd2, Lpo, Ltb, Ly6al, Ly6c, Ly6cl1, Ly6i, Mab21l3, Mad2l1, Mbl1, Mcm5, Melk, Mis18a, Mki67, Mmp12, Mmp14, Mmp7, Ms4a7, Mt1a, Mt1f, Mt2, Muc1, Muc20, Mx1, Mybl2, Mylk2, Ncapg, Ncaph, Ndc80, Nipsnap3b, Notch3, Noxa1, Noxo1, Nuf2, Nusap1, Orm1, P2ry2, Pclaf, Pdzk1ip1, Phgdh, Pla2g1b, Plk1, Prkar1b, Prmt8, Prss30, Pttg1, Ptx3, Qsox1, Rab3a, Rab7b, Racgap1, Rad51, Rasgef1c, Rasl10a, Rassf4, Rbm3, Rhbdl2, Rmdn2, Rnaset2, Rnd1, Rrm2, RT1-Bb, S100a14, S100a8, S100a9, Saa4, Sapcd2, Scgb3a1, Scn10a, Sct, Sel1l3, Sele, Selp, Sema4a, Serpina11, Serpinb1b, Serpine1, Serpine2, Shcbp1, Shisa8, Siglec1, Ska1, Slamf8, Slamf9, Slc11a2, Slc16a11, Slc16a3, Slc16a6, Slc25a10, Slc26a4, Slc37a2, Slc6a12, Slc7a11, Slc7a3, Slc7a7, Snx19, Sod2, Spag5, Spc25, Spp1, Srxn1, St3gal4, Sting1, Susd3, Tac4, Tagap, Tk1, Tlcd4, Tlr2, Tmc5, Tmem171, Tmem45b, Tmem86a, Tmprss4, Tmprss9, Tnfaip2, Tnfrsf11a, Tnfrsf17, Tnfrsf9, Tnfsf9, Tnn, Top2a, Tpx2, Tspan11, Ttk, Tuba8, Tubb2b, Ubd, Ube2c (PMID 30012374)
- Upk3bl1, Vsig8, Zbtb48, Zc3h12a (PMID 30012374)
- Gnat3, Hepacam2, Igg-2a, Igha, Mcpt10, Retnla (PMID 28181387)
- Bdnf, Casp8, Casp9, Il6 (PMID 34874108)
- Ace, Ace2, Gpx4 (PMID 26277626)
- Bax, Casp3, Fas (PMID 28844848)
- Cat (PMID 8063194)
- Ccl3 (PMID 24568521)
- Ccl4 (PMID 29774637)
- Gsr (PMID 25578686)
- Nos2 (PMID 22939914)

The compound results in decreased expression of mRNA:
- 9330159F19Rikl, Abcb1b, Acer2, Actg2, Adamts9, Adamtsl2, Add2, Adgrl2, Adhfe1, Aldh1a1, Alox15, Alpk3, Amigo2, Ankrd50, Anxa3, Atf3, Avil, C15h8orf58, Camkk1, Ccdc198, Ccl11, Ccn1, Cd93, Cdkn1a, Cdkn2b, Cdr2, Cebpd, Cemip2, Cldn5, Cntn2, Col4a4, Coro2b, Cped1, Cplx1, Cry1, Cux2, Cyp26b1, Cyp2a3, Cyp2e1, Cyp2f4, Cyp4b1, Cys1, Cytl1, Dlk1, Dll1, Dnaja1, Dnajb1, Dusp1, Dusp8, Eef2k, Egr1, Egr2, Ephx4, Fam124b, Fam13a, Fbp1, Fkbp5, Flrt2, Fmo2, Fmo3, Fn3k, Foxf1, Fras1, Galnt14, Gdnf, Gnat1, Gng13, Gpihbp1, Gpm6a, Hgf, Hsp90aa1, Hspa1b, Hspa8-ps1, Hspb1, Hsph1, Igfbp2, Igsf21, Ihh, Il22ra2, Kcna6, Kcnj3, Kcnmb2, Kif13b, Klf15, Klf4, Krt76, Lcat, Leo1, Lims2, Lrat, Ly49i4, Ly49s3, Mapt, Medag, Mindy2, Mlc1, Mro, Mtarc1, Muc16, Nat8, Nat8f3, Nat8f5, Ndrg2, Nos3, Npr3, Nr4a1, Nrarp, Or2y1i, Otud7a, Pex19, Phactr1, Pik3ip1, Pim3, Pkhd1l1, Plat, Ppl, Procr, Prom2, Pthlh, Rab6b, Rasl11a, Rflnb, Rnase17, Rnase3, Rtp3, Scd, Scd4, Scnn1a, Scnn1g, Serpinb10, Sgcd, Sh2d6, Sirpb3, Slc26a3, Slc36a4, Slc6a2, Sostdc1, Sult1a1, Sult5a1, Syne1, Sytl5, Tac1, Tas2r144, Tesc, Timp3, Tmem252, Tmem26, Tmem45a2, Tns2, Tspyl5 (PMID 30012374)
- Ttll7, Tuba3a, Upk1a, Vasn, Vom2r15, Wee1, Wfdc1, Wnt2b, Ydjc, Zbtb16 (PMID 30012374)
- Agt, Cyp19a1, Ptgs2, Ren (PMID 26277626)
- Bcl2, Kit, Star (PMID 28844848)
- Igha, Itprid1, Scel (PMID 28181387)
- Arc (PMID 34874108)
- Gpx1 (PMID 25578686)

The compound affects the expression of mRNA:
- Acsm5, Adm, Areg, Bmal1, Bsn, Ccdc116, Ccl12, Ccl2, Ciart, Cxcl1, Cxcl2, Cxcl3, Dact1, Dbp, Ddit4, Depp1, Eln, Epm2a, Ereg, Tent5b, Fibin, Fos, Hs3st3a1, Hs3st6, Mcub, Nfil3, Npas2, Nr1d1, Nr1d2, Nr4a3, Per2, Per3, Rasd2, Rprml, Spon2, Syndig1, Tcap, Tef, Tnf, Zp1 (PMID 30012374)

The compound results in increased expression of protein:
- Fshb, Lhb, Tnf (PMID 28844848)
- Ace2 (PMID 26277626)
- Casp8 (PMID 34874108)
- Ccl3 (PMID 24568521)
- Nos2 (PMID 22939914)
- Sod2 (PMID 8063194)

The compound results in decreased expression of protein:
- Agt, Ren (PMID 26277626)
- Nfkbia, Nlrp3 (PMID 32004531)
- Ache (PMID 34874108)

The compound results in increased secretion of protein:
- Il1b, Il6, Tnf (PMID 22939914)

The compound results in increased expression of:
- Ccl2, Ccl3 (PMID 22939914)

The compound affects the expression of protein:
- Il1b, Il6 (PMID 19666077)

The compound results in increased activity of protein:
- Casp3 (PMID 23044362)

The compound results in increased expression of protein modified form:
- Casp3 (PMID 34874108)

The compound results in decreased activity of protein:
- Gsr (PMID 26277626)

The compound analog results in increased expression of:
- Il6 (PMID 21073913)

The compound results in increased phosphorylation of protein:
- Tp53 (PMID 20863874)

Interactions in context:
- carboxymethyl-chitosan inhibits the reaction [the compound results in decreased expression of ACHE protein] (PMID 34874108)
- carboxymethyl-chitosan inhibits the reaction [the compound results in decreased expression of ARC mRNA] (PMID 34874108)
- morin inhibits the reaction [the compound results in increased expression of BAX mRNA] (PMID 28844848)
- morin inhibits the reaction [the compound results in decreased expression of BCL2 mRNA] (PMID 28844848)
- carboxymethyl-chitosan inhibits the reaction [the compound results in increased expression of BDNF mRNA] (PMID 34874108)
- carboxymethyl-chitosan inhibits the reaction [the compound results in increased expression of CASP3 protein modified form] (PMID 34874108)
- morin inhibits the reaction [the compound results in increased expression of CASP3 mRNA] (PMID 28844848)
- carboxymethyl-chitosan inhibits the reaction [the compound results in increased expression of CASP8 mRNA] (PMID 34874108)
- carboxymethyl-chitosan inhibits the reaction [the compound results in increased expression of CASP8 protein] (PMID 34874108)
- carboxymethyl-chitosan inhibits the reaction [the compound results in increased expression of CASP9 mRNA] (PMID 34874108)
- morin inhibits the reaction [the compound results in increased expression of FAS mRNA] (PMID 28844848)
- morin inhibits the reaction [the compound results in increased expression of FSHB protein] (PMID 28844848)
- [Alloxan results in increased susceptibility to the compound] which results in increased activity of GPT protein (PMID 23873220)
- the compound affects the reaction [Quercetin results in decreased activity of GSR protein] (PMID 25578686)
- the compound affects the reaction [Quercetin results in increased activity of GSR protein] (PMID 25578686)
- carboxymethyl-chitosan inhibits the reaction [the compound results in increased expression of IL6 mRNA] (PMID 34874108)
- morin inhibits the reaction [the compound results in decreased expression of KIT mRNA] (PMID 28844848)
- morin inhibits the reaction [the compound results in increased expression of LHB protein] (PMID 28844848)
- morin inhibits the reaction [the compound results in decreased expression of STAR mRNA] (PMID 28844848)
- morin inhibits the reaction [the compound results in increased expression of TNF protein] (PMID 28844848)

Effects on cell and tissue processes:
- [Alloxan results in increased susceptibility to the compound] which results in increased alkaline phosphatase activity, in Serum (PMID 23873220)
- the compound results in increased alkaline phosphatase activity, in Lung (PMID 29774637)
- the compound results in increased alkaline phosphatase activity, in Lung, Pleural Cavity (PMID 29774637)
- Glycyrrhizic Acid inhibits the reaction [the compound results in increased apoptotic process], in Liver (PMID 25016076)
- the compound results in increased apoptotic process, in Liver (PMID 25016076)
- [Hydrogen Peroxide results in increased susceptibility to the compound] which results in decreased cell growth, in Liver, Cell Line (PMID 23873220)
- the compound results in increased cellular response to DNA damage stimulus, in Bone Marrow Cells (PMID 24594277)
- Glycyrrhizic Acid inhibits the reaction [the compound results in increased detection of oxidative stress], in Liver (PMID 25016076)
- Quercetin affects the reaction [the compound results in increased detection of oxidative stress], in Kidney (PMID 25578686)
- the compound results in increased detection of oxidative stress, in Liver (PMID 25016076)
- the compound results in increased detection of oxidative stress, in Kidney (PMID 25578686)
- the compound results in increased detection of oxidative stress, in Lung (PMID 29774637)
- the compound results in increased dopamine metabolic process, in Brain (PMID 34874108)
- [the compound results in increased dopamine metabolic process] which results in decreased abundance of Dopamine, in Brain (PMID 34874108)
- morin inhibits the reaction [the compound results in increased estrogen biosynthetic process], in Serum (PMID 28844848)
- the compound results in increased estrogen biosynthetic process, in Serum (PMID 28844848)
- the compound results in decreased estrogen secretion, in Plasma (PMID 30843041)
- morin affects the reaction [the compound affects glutathione biosynthetic process], in Testis (PMID 28844848)
- morin inhibits the reaction [the compound results in decreased glutathione biosynthetic process], in Prostate (PMID 28844848)
- the compound affects glutathione biosynthetic process, in Testis (PMID 28844848)
- the compound results in decreased glutathione biosynthetic process, in Prostate (PMID 28844848)
- carboxymethyl-chitosan inhibits the reaction [the compound results in increased glutathione metabolic process], in Brain (PMID 34874108)
- carboxymethyl-chitosan inhibits the reaction [[the compound results in increased glutathione metabolic process] which results in decreased abundance of Glutathione], in Brain (PMID 34874108)
- the compound results in increased glutathione metabolic process, in Brain (PMID 26277626, 34874108)
- [the compound results in increased glutathione metabolic process] which results in decreased abundance of Glutathione, in Brain (PMID 26277626, 34874108)
- [the compound results in increased glutathione metabolic process] which results in increased abundance of Glutathione Disulfide, in Brain (PMID 26277626)
- Glycyrrhizic Acid inhibits the reaction [the compound results in decreased glutathione peroxidase activity], in Liver (PMID 25016076)
- the compound results in decreased glutathione peroxidase activity, in Liver (PMID 25016076)
- carboxymethyl-chitosan inhibits the reaction [[the compound results in increased negative regulation of transferase activity] which results in decreased glutathione transferase activity], in Brain (PMID 34874108)
- [the compound results in increased negative regulation of transferase activity] which results in decreased glutathione transferase activity, in Brain (PMID 34874108)
- [Alloxan results in increased susceptibility to the compound] which results in increased lactate dehydrogenase activity, in Serum (PMID 23873220)
- the compound results in increased lactate dehydrogenase activity, in Lung (PMID 29774637)
- [Alloxan results in increased susceptibility to the compound] which results in increased L-aspartate:2-oxoglutarate aminotransferase activity, in Serum (PMID 23873220)
- morin inhibits the reaction [the compound results in increased lipid catabolic process], in Prostate (PMID 28844848)
- the compound results in increased lipid catabolic process, in Testis (PMID 28844848)
- the compound results in increased lipid catabolic process, in Prostate (PMID 28844848)
- carboxymethyl-chitosan inhibits the reaction [the compound results in increased lipid oxidation], in Brain (PMID 34874108)
- carboxymethyl-chitosan inhibits the reaction [[the compound results in increased lipid oxidation] which results in increased abundance of Malondialdehyde], in Brain (PMID 34874108)
- the compound results in increased lipid oxidation, in Brain (PMID 34874108)
- [the compound results in increased lipid oxidation] which results in increased abundance of Malondialdehyde, in Brain (PMID 34874108)
- the compound results in increased macrophage migration, in Lung (PMID 29774637)
- [the compound results in increased macrophage migration] which results in increased phagocytosis, in Lung, Pleural Cavity (PMID 29774637)
- Alloxan promotes the reaction [the compound results in increased necrotic cell death], in Liver (PMID 23873220)
- the compound results in increased necrotic cell death, in Liver (PMID 23873220)
- carboxymethyl-chitosan inhibits the reaction [the compound results in increased negative regulation of glutathione peroxidase activity], in Brain (PMID 34874108)
- the compound results in increased negative regulation of glutathione peroxidase activity, in Brain (PMID 34874108)
- the compound results in increased negative regulation of mitochondrial membrane potential, in Astrocytes, Cells, Cultured (PMID 32004531)
- [Hydrogen Peroxide results in increased susceptibility to the compound] which results in increased negative regulation of mitotic cell cycle, in Liver, Cell Line (PMID 23873220)
- the compound results in increased negative regulation of mitotic cell cycle, in Liver, Cell Line (PMID 23873220)
- carboxymethyl-chitosan inhibits the reaction [the compound results in increased negative regulation of transferase activity], in Brain (PMID 34874108)
- the compound results in increased negative regulation of transferase activity, in Brain (PMID 34874108)
- the compound results in increased norepinephrine metabolic process, in Brain (PMID 34874108)
- [the compound results in increased norepinephrine metabolic process] which results in decreased abundance of Norepinephrine, in Brain (PMID 34874108)
- the compound results in increased phagocytosis, in Lung, Pleural Cavity (PMID 29774637)
- the compound results in increased placenta development, in Placenta (PMID 30843041)
- the compound results in increased positive regulation of autophagy, in Astrocytes, Cells, Cultured (PMID 32004531)
- the compound results in increased positive regulation of cell population proliferation, in Alveolar Epithelial Cells (PMID 30012374)
- the compound results in increased positive regulation of cytosolic calcium ion concentration, in Pulmonary Artery, Myocytes, Smooth Muscle, Cells, Cultured (PMID 27939335)
- the compound results in decreased positive regulation of glutathione peroxidase activity, in Brain (PMID 26277626)
- carboxymethyl-chitosan inhibits the reaction [the compound results in increased positive regulation of inflammatory response], in Brain (PMID 34874108)
- the compound results in increased positive regulation of inflammatory response, in Brain (PMID 34874108)
- the compound results in increased positive regulation of macrophage chemotaxis, in Lung (PMID 30012374)
- carboxymethyl-chitosan inhibits the reaction [the compound results in increased positive regulation of neuron apoptotic process], in Neocortex, Pyramidal Cells (PMID 34874108)
- carboxymethyl-chitosan inhibits the reaction [the compound results in increased positive regulation of neuron apoptotic process], in CA1 Region, Hippocampal, Pyramidal Cells (PMID 34874108)
- carboxymethyl-chitosan inhibits the reaction [the compound results in increased positive regulation of neuron apoptotic process], in Cerebellum, Purkinje Cells (PMID 34874108)
- the compound results in increased positive regulation of neuron apoptotic process, in Neocortex, Pyramidal Cells (PMID 34874108)
- the compound results in increased positive regulation of neuron apoptotic process, in CA1 Region, Hippocampal, Pyramidal Cells (PMID 34874108)
- the compound results in increased positive regulation of neuron apoptotic process, in Cerebellum, Purkinje Cells (PMID 34874108)
- the compound results in increased positive regulation of neutrophil extravasation, in Lung (PMID 30012374)
- the compound results in increased positive regulation of NF-kappaB transcription factor activity, in Astrocytes, Cells, Cultured (PMID 32004531)
- the compound results in increased positive regulation of phagocytosis, in Lung, Macrophages, Alveolar (PMID 30012374)
- the compound results in increased positive regulation of phagocytosis, in Lymph Nodes (PMID 30012374)
- the compound results in increased positive regulation of reactive oxygen species biosynthetic process, in Astrocytes, Cells, Cultured (PMID 32004531)
- the compound results in increased positive regulation of superoxide dismutase activity, in Brain (PMID 26277626)
- morin inhibits the reaction [the compound results in increased protein-glutamine gamma-glutamyltransferase activity], in Testis (PMID 28844848)
- the compound results in increased protein-glutamine gamma-glutamyltransferase activity, in Testis (PMID 28844848)
- the compound affects regulation of cardiac conduction, in Heart (PMID 25487314)
- the compound affects regulation of cardiac muscle cell contraction, in Heart Ventricles, Myocytes, Cardiac (PMID 25487314)
- Quercetin affects the reaction [the compound affects regulation of glomerular filtration] (PMID 25578686)
- the compound affects regulation of glomerular filtration (PMID 25578686)
- the compound affects regulation of resting membrane potential, in Heart Ventricles, Myocytes, Cardiac (PMID 25487314)
- Quercetin affects the reaction [the compound affects regulation of urine volume] (PMID 25578686)
- the compound affects regulation of urine volume (PMID 25578686)
- the compound affects regulation of ventricular cardiac muscle cell action potential, in Heart Ventricles, Myocytes, Cardiac (PMID 25487314)
- the compound results in increased response to oxidative stress, in Coronary Vessels, Arterioles (PMID 20033351)
- carboxymethyl-chitosan inhibits the reaction [the compound results in increased serotonin metabolic process], in Brain (PMID 34874108)
- carboxymethyl-chitosan inhibits the reaction [[the compound results in increased serotonin metabolic process] which results in decreased abundance of Serotonin], in Brain (PMID 34874108)
- the compound results in increased serotonin metabolic process, in Brain (PMID 34874108)
- [the compound results in increased serotonin metabolic process] which results in decreased abundance of Serotonin, in Brain (PMID 34874108)
- Glycyrrhizic Acid inhibits the reaction [the compound results in decreased superoxide dismutase activity], in Liver (PMID 25016076)
- the compound results in decreased superoxide dismutase activity, in Liver (PMID 25016076)
- morin inhibits the reaction [the compound results in decreased testosterone biosynthetic process], in Serum (PMID 28844848)
- the compound results in decreased testosterone biosynthetic process, in Serum (PMID 28844848)
- [Arachidonic Acid co-treated with the compound] results in increased vasoconstriction, in Coronary Vessels, Arterioles (PMID 20033351)
- the compound promotes the reaction [15-Hydroxy-11 alpha,9 alpha-(epoxymethano)prosta-5,13-dienoic Acid results in decreased vasoconstriction], in Uterus, Arterioles (PMID 35642938)
- the compound promotes the reaction [KISS1 protein results in increased vasoconstriction], in Uterus, Arteries (PMID 30843041)
- the compound inhibits the reaction [Acetylcholine results in increased vasodilation], in Coronary Vessels, Arterioles (PMID 20033351)
- the compound inhibits the reaction [carboprostacyclin results in increased vasodilation], in Uterus, Arterioles, Endothelium, Vascular (PMID 35642938)

Compound: titanium dioxide (MeSH C009495)
